# hydroxycinnamate reductase subunit B
KEGG ortholog K29169
Symbol: hcrB, crdB
EC: 1.3.1.130
